LSM14A
Organism: Homo sapiens
Identifier: Q8ND56
Protein name: Protein LSM14 homolog A

Regulation collected from pathway and interaction resources:
1. ATM (Serine-protein kinase ATM) acts on LSM14A [SPIKE; PMID 17525332]
2. ATR (Serine/threonine-protein kinase ATR) acts on LSM14A [SPIKE; PMID 18077418]
3. AR (Androgen receptor) regulates transcription of LSM14A [HTRIdb; PMID 20610535]
4. FOXP3 (Forkhead box protein P3) regulates transcription of LSM14A [HTRIdb; PMID 20554955]

Intercellular roles and location: intracellular